A compound

[Properties]
  Formula: C4H7N2O6PR2

[Reactions]
  this compound + H2O <=> [Pyruvate kinase] + Orthophosphate (R03993, EC 3.1.3.49)

Name of this compound: [Pyruvate kinase] phosphate
KEGG compound C03808

[Comment]
  Generic compound in reaction hierarchy

[Cross-references]
  PubChem: 6556
